Or5g29 (MGI:MGI:3030832)
Organism: Mus musculus
Type: Gene Ontology causal activity model

Annotated activities:
- Or5g29 acts causally upstream of or within G protein-coupled receptor signaling pathway [sequence alignment: PMID 14611657]
- Or5g29 acts causally upstream of or within sensory perception of smell [sequence alignment: PMID 14611657]
- Or5g29 has olfactory receptor activity [sequence alignment: PMID 14611657]
Other statements:
- Or5g29 (located in membrane) [sequence alignment: PMID 14611657]